MNXR181525: alcohol dehydrogenase [NAD(P)+]

Reaction: NADH (MNXM10) + decanal (MNXM7260) = (+)-trans-verbenol (MNXM30173) + NAD(+) (MNXM8)
Not balanced or not checked.
Compounds:
- NADH (MNXM10; chebi:57945), C21H27N7O14P2, charge -2, SMILES NC(=O)C1=CN([C@@H]2O[C@H](COP(=O)([O-])OP(=O)([O-])OC[C@H]3O[C@@H](N4C=NC5=C4N=CN=C5N)[C@H](O)[C@@H]3O)[C@@H](O)[C@H]2O)C=CC1
- decanal (MNXM7260; chebi:31457), C10H20O, charge 0, SMILES CCCCCCCCCC=O
- (+)-trans-verbenol (MNXM30173; metacycM:CPD-8833), C10H16O, charge 0, SMILES CC1=C[C@H](O)[C@@H]2C[C@H]1C2(C)C
- NAD(+) (MNXM8; chebi:57540), C21H26N7O14P2, charge -1, SMILES NC(=O)C1=CC=C[N+]([C@@H]2O[C@H](COP(=O)([O-])OP(=O)([O-])OC[C@H]3O[C@@H](N4C=NC5=C4N=CN=C5N)[C@H](O)[C@@H]3O)[C@@H](O)[C@H]2O)=C1
EC numbers: 1.1.1.71 (alcohol dehydrogenase [NAD(P)(+)])

The same reaction in each source database:
- ModelSEED rxn36199 (alcohol dehydrogenase [NAD(P)+]; ALCOHOL-DEHYDROGENASE-NADP+-RXN.c.metaexp.CPD-8490_CPD-8833_NAD_NADH; alcohol dehydrogenase [NAD(P)]; alcohol:NAD(P)+ oxidoreductase; aldehyde reductase (NADPH/NADH); retinal reductase): NAD + 5 H+ + (+)-trans-verbenol = NADH + Decanal
